Compound: (25S)-26-Hydroxycholest-4-en-3-one
KEGG compound C20143

Properties
- Formula: C27H44O2
- Exact mass: 400.3341
- Mol weight: 400.64

Reactions
- Cholest-4-en-3-one + 2 Reduced ferredoxin + 2 H+ + Oxygen <=> (25S)-26-Hydroxycholest-4-en-3-one + 2 Oxidized ferredoxin + H2O (R09859, EC 1.14.15.29)
- (25S)-26-Hydroxycholest-4-en-3-one + 2 Reduced ferredoxin + 2 H+ + Oxygen <=> (25S)-26-Oxocholest-4-en-3-one + 2 Oxidized ferredoxin + 2 H2O (R11355, EC 1.14.15.29)

Cross-references
- PubChem: 135626603
